6-Ketoprostaglandin F1 alpha
Cavia porcellus, Comparative Toxicogenomics Database, MeSH D015121

Interactions in context:
- EDN1 protein results in increased secretion of 6-Ketoprostaglandin F1 alpha (PMID 12056553)
- Indomethacin inhibits the reaction [EDN1 protein results in increased secretion of 6-Ketoprostaglandin F1 alpha] (PMID 12056553)
